Target: ESX1
Organism: Homo sapiens
Identifier: Q8N693
Protein name: Homeobox protein ESX1

Regulation collected from pathway and interaction resources:
FOXP3 (Forkhead box protein P3) regulates transcription of ESX1 [HTRIdb; PMID 20554955]

Intercellular roles and location: intracellular